# Ambenonium chloride (JP18/INN)
KEGG drug D01001
Also called: Mytelase (TN)

Properties
- Formula: C28H42Cl2N4O2. 2Cl
- Exact mass: 606.2062
- Mol weight: 608.46

Efficacy
- Acetylcholinesterase inhibitor

Targets
- ACHE

Pathways of the targets
- Glycerophospholipid metabolism (hsa00564)
- Cholinergic synapse (hsa04725)

Class
- Neuropsychiatric agent
- DG01595  Cholinesterase inhibitor
- DG01593  Acetylcholinesterase inhibitor
- DG01719  Parasympathomimetic agent

Classification
- Anatomical Therapeutic Chemical (ATC) classification > N NERVOUS SYSTEM > N07 OTHER NERVOUS SYSTEM DRUGS > N07A PARASYMPATHOMIMETICS > N07AA Anticholinesterases > N07AA30 Ambenonium
- Therapeutic category of drugs in Japan > 1  Agents affecting nervous system and sensory organs > 12  Agents affecting peripheral nervous system > 123  Autonomic nervous system agents > 1231  Quaternary ammoniums
- Drug groups > Neuropsychiatric agent > DG01595  Cholinesterase inhibitor > DG01593  Acetylcholinesterase inhibitor > DG00990  Ambenonium
- Drug groups > Neuropsychiatric agent > DG01719  Parasympathomimetic agent > DG00990  Ambenonium
- Target-based classification of drugs > Enzymes > Hydrolases (EC3) > Carboxylic-ester hydrolases > ACHE
- Drugs listed in the Japanese Pharmacopoeia > Chemicals

Comment
- Quaternary ammonium compound
- Therapeutic category: 1231
- ATC code: N07AA30
- Chemical structure group: DG00990
- Product (DG00990): D01001<JP>

Cross-references
- CAS: 115-79-7
- PubChem: 7848064
- LigandBox: D01001
- NIKKAJI: J259.352A
